Reaction: 2,22,25-Trideoxyecdysone <=> 2,22-Dideoxyecdysone
KEGG reaction R08133

[Equation]
2,22,25-Trideoxyecdysone <=> 2,22-Dideoxyecdysone

[Compounds]
2,22,25-Trideoxyecdysone (C16493, C27H44O3)
2,22-Dideoxyecdysone (C16494, C27H44O4)

[Substrate-product pairs]
2,22,25-Trideoxyecdysone / 2,22-Dideoxyecdysone (RC00963)

[Pathways]
Insect hormone biosynthesis (map00981)
Metabolic pathways (map01100)

[Modules]
Molting hormone biosynthesis, insects, 2,22,25-trideoxyecdysone => ecdysone => 20-hydroxyecdysone (M01013)

[Enzymes]
(EC 1.14.-.-)

[Orthologs]
ecdysteroid 25-hydroxylase (PHM, CYP306A1, K10720)

[Comment]
CYP306A1: 25-hydroxylase
